PI3K-AKT network at the interface of oncogenic signalling and cancer metabolism
The PI3K-AKT network at the interface of oncogenic signalling and cancer metabolism. Gerta Hoxhaj, et al. Nat Rev Cancer. ;20(2):74-88. PMC7314312, F2

AKT stimulates metabolic changes that contribute to anabolic metabolism by directly phosphorylating key metabolic enzymes. AKT promotes plasma membrane localization of the glucose transporter GLUT1 and increased glucose uptake by directly phosphorylating and inhibiting TXNIP, a protein that promotes endocytosis of GLUT1. AKT signaling also promotes retention and metabolic activation of the newly acquired glucose by activating HK2, which phosphorylates glucose to generate glucose 6-phosphate, which cannot be transported out of the cell by GLUT1 and is the entry metabolite for the hexosamine pathway, the oxidative pentose phosphate pathway (PPP), and glycolysis. AKT enhances flux into glycolysis through phosphorylation and activation of PFKFB2, which produces fructose-2,6-bisphosphate, an allosteric activator of the rate-limiting glycolytic enzyme PFK1, which commits the glucose-derived carbon to glycolysis. Both the oxidative and non-oxidative PPP, which branch off of glycolytic intermediates, generate ribose-5-phosphate that serves as the sugar moiety for purine and pyrimidine nucleotides. AKT phosphorylates and activates the non-oxidative PPP enzyme TKT, thereby contributing to ribose-5-phosphate production for nucleotides. AKT also phosphorylates and increases the activity of NADK, which catalyses the phosphorylation of NAD+ to generate NADP+, a limiting substrate for the oxidative PPP, which generates two molecules of the reducing cofactor NADPH through its oxidation of glucose 6-phosphate. Downstream of AKT, mTORC1 activation acutely stimulates de novo pyrimidine synthesis through an S6K-dependent phosphorylation of the pyrimidine synthesis enzyme CAD. Pyruvate, the end product of glycolysis, is either converted to lactate by LDH, which regenerates NAD+ needed for sustained glycolysis, or can enter the mitochondria and TCA cycle for oxidation initiated by the pyruvate dehydrogenase (PDH) complex, the activity of which can be inhibited by pyruvate dehydrogenase kinase (PDK). AKT phosphorylates PDK and promotes its inhibition of PDH, thus favouring the LDH reaction [Note: this phosphorylation is believed to occur within the mitochondria]. AKT directly regulates lipid synthesis through phosphorylation of ACLY, which generates acetyl-CoA in cytosol from the TCA cycle-derived citrate.TXNIP, thioredoxin-interacting protein; GLUT1, glucose transporter 1; PPP, Pentose Phosphate Pathway; PFKFB2, 6-phosphofructo-2-kinase/fructose-2,6-biphosphatase; PFK1, phosphofructokinae 1; TKT, transketolase; NADK, NAD kinase; mTORC1, mTOR complex 1; CAD, carbamoyl-phosphate synthetase 2, aspartate transcarbamylase, and dihydroorotase, S6K1, ribosomal protein S6 kinase 1; NAD+, nicotinamide adenine dinucleotide, NADP+, NAD+ phosphate, LDH, lactate dehydrogenase.

Possible Homo sapiens genes, matched automatically to the figure's text: NADK, TXNIP, PFKFB2, TKT, CAD, ACLY, PDK1
